# Ketosis-prone diabetes mellitus
KEGG disease H01224
Category: Endocrine and metabolic disease

Ketosis-prone diabetes (KPD) is a widespread, emerging, heterogeneous syndrome, mostly observed in subjects of west African origin (west Africans and African-Americans), characterized by patients who present with diabetic ketoacidosis or unprovoked ketosis but do not necessarily have the typical phenotype of autoimmune type 1 diabetes. Multiple, severe forms of beta-cell dysfunction appear to underlie the pathophysiology of KPD. KPD can be classified into four A beta groups, based on the presence of glutamic acid decarboxylase (GAD)65, GAD67, or IA-2 autoantibodies (A+ or A-) and beta-cell functional reserve (beta+ or beta-). Homozygous carriers of the PAX4 R133W variant have an increased risk of KPD.

## Genes
  PAX4 (paired box 4)

## Pathways
  Maturity onset diabetes of the young (hsa04950)

## Classification
  Human diseases in ICD-11 classification > 05 Endocrine, nutritional or metabolic diseases > Endocrine diseases > Diabetes mellitus > 5A10  Type 1 diabetes mellitus

## Cross-references
  ICD-11: 5A10
  MeSH: D003922
  OMIM: 612227

## References
  Maldonado M et al. Ketosis-prone diabetes: dissection of a heterogeneous syndrome using an immunogenetic and beta-cell functional classification, prospective analysis, and clinical outcomes. J Clin Endocrinol Metab 88:5090-8 (2003) doi:10.1210/jc.2003-030180
  Mauvais-Jarvis F et al. PAX4 gene variations predispose to ketosis-prone diabetes. Hum Mol Genet 13:3151-9 (2004) PMID:15509590 [PAX4]
